beta-amylase
EC 3.2.1.2
Class: Hydrolases > Glycosylases > Glycosidases, i.e. enzymes that hydrolyse O- and S-glycosyl compounds
Systematic name: 4-alpha-D-glucan maltohydrolase
Also called: saccharogen amylase; glycogenase; beta amylase; 1,4-alpha-D-glucan maltohydrolase

Reaction
* Hydrolysis of (1->4)-alpha-D-glucosidic linkages in polysaccharides so as to remove successive maltose units from the non-reducing ends of the chains

Reactions in KEGG
* Starch <=> Dextrin + Maltose (R02112)
* Maltodextrin + H2O <=> Maltose (R11262)

Pathways
* Starch and sucrose metabolism (map00500)
* Metabolic pathways (map01100)
* Biosynthesis of secondary metabolites (map01110)

Comment
* Acts on starch, glycogen and related polysaccharides and oligosaccharides producing beta-maltose by an inversion. The term 'beta'' relates to the initial anomeric configuration of the free sugar group released and not to the configuration of the linkage hydrolysed.

Orthologs
* beta-amylase (K01177): Arabidopsis BAM6, BAM7, BAM1, BAM2, BAM5, CT-BMY, BMY2

History
* EC 3.2.1.2 created 1961

References
* BALLS AK et al. A crystalline beta-amylase from sweet potatoes. J Biol Chem 173:9-19 (1948) PMID:18902365
* French D. beta-Amylases. In: Boyer PD, Lardy H, Myrback K (eds). The Enzymes. 2nd ed. Vol. 4. New York: Academic Press; 1960. p. 345-368.
* Manners DJ. Enzymic synthesis and degradation of starch and glycogen. Adv Carbohydr Chem 17:371-430 (1962)
